A compound

Properties:
- Formula: C5H9N5O
- Exact mass: 155.0807
- Mol weight: 155.16

Reactions:
- Deisopropylatrazine + H2O <=> this compound + Hydrochloric acid (R05572, EC 3.8.1.-)
- this compound + H2O <=> N-Ethylammelide + Ammonia (R05574, EC 3.5.4.-)

Pathways:
- Atrazine degradation (map00791)
- Microbial metabolism in diverse environments (map01120)

The compound described above: Deisopropylhydroxyatrazine
KEGG compound C06557

Cross-references:
- CAS: 7313-54-4
- PubChem: 8786
- NIKKAJI: J113.316K
